EC 4.2.3.58: longifolene synthase

Reaction catalysed:
- (2E,6E)-farnesyl diphosphate = longifolene + diphosphate
Comments:
- As well as 61% longifolene the enzyme gives 15% of alpha-longipinene, 6% longicyclene and traces of other sesquiterpenoids.
Class: Lyases (EC 4.-.-.-) > Carbon-oxygen lyases (EC 4.2.-.-) > Acting on phosphates (EC 4.2.3.-)
Rhea reactions: (2E,6E)-farnesyl diphosphate = longifolene + diphosphate (RHEA:25464)
Cofactors recorded on its proteins: Mg(2+) (2), Mn(2+) (2)
Pathways recorded on its proteins:
- Sesquiterpene biosynthesis (2)
- Terpene metabolism; oleoresin biosynthesis (2)

Swiss-Prot proteins (2 in 2 organisms):
- Picea abies (Norway spruce) (Picea excelsa): TPS-Lon (Q675L0)
- Picea engelmannii x Picea glauca (Hybrid white spruce): TPS-Lonf (F2XFA0)
